Class: transporter

Members:
- NPC intracellular cholesterol transporter 1: NPC1 (NPC intracellular cholesterol transporter 1)
- NPC1 like intracellular cholesterol transporter 1: NPC1L1 (NPC1 like intracellular cholesterol transporter 1)

Target family: SLC65 NPC-type cholesterol transporters